Reaction: lutein (MNXM1371524) = (6'R)-beta,epsilon-carotene (MNXM731660)
Not balanced or not checked.
Compounds:
- lutein (MNXM1371524; chebi:28838), C40H56O2, charge 0, SMILES CC1=C[C@H](O)CC(C)(C)[C@H]1/C=C/C(C)=C/C=C/C(C)=C/C=C/C=C(C)/C=C/C=C(C)/C=C/C1=C(C)C[C@@H](O)CC1(C)C
- (6'R)-beta,epsilon-carotene (MNXM731660; chebi:35147), C40H56, charge 0, SMILES CC1=CCCC(C)(C)[C@H]1/C=C/C(C)=C/C=C/C(C)=C/C=C/C=C(C)/C=C/C=C(C)/C=C/C1=C(C)CCCC1(C)C

The same reaction in each source database:
- KEGG: alpha-Carotene <=> Lutein
- ModelSEED: alpha-Carotene = Lutein

Names: R06964

Source identifiers: KEGG R06964, ModelSEED rxn07176
MetaNetX MNXR110685
